Organism: Homo sapiens
Source: DIANA-TarBase

Experimentally supported targets (66):
ADAM9, AQR, BBS10, BBX, BLCAP, C2CD2, CALM2, CAP1, CDKN1A, CLASP1, CMPK1, CNOT6, CSNK1A1, DEDD, DST, E2F3, ELAVL1, FAM169A, FAM50B, FBXO5, HIVEP1, HIVEP2, HMGA2, IER5, INTS14,
IPO7, KIF13A, KIF5B, LCOR, LDLR, MAPK1, MMD, MRPL42, MYCN, NDUFA7, OSBPL8, PDIK1L, POGK, PPP2R2A, PTAR1, PTP4A1, QSER1, RAB11FIP1, RAB12, RAB5IF, RFK, RIF1, RNF10, SACS, SAE1,
SCAF8, SEC23A, SH3BP4, SIRT1, SNX5, SRRM2, STK4, TGIF1, TMEM68, TWF1, UHMK1, VEGFA, WDR1, ZFTA, ZMAT3, ZNRF3

microRNA: hsa-miR-302d-3p
